Caption: Zn and camalexin, a phytoalexin essential for A. thaliana resistance against Alternaria brassicicola, showed a joint effect in the Arabidopsis response to Alternaria. High leaf Zn concentration could not substitute the role of camalexin in the Arabidopsis camalexin-deficient mutant, pad3, infected with A. brassicicola. Nonetheless, in the wild type, Zn supplementation greatly enhanced the JA-ET-dependent defense signaling pathway and the expression of PAD3, an enzyme that catalyzes the last step in camalexin synthesis.
Paper: A Role for Zinc in Plant Defense Against Pathogens and Herbivores. Catalina Cabot, et al. Front Plant Sci. 2019;10:1171. PMC6794951, F3
Pathway figure: Zn and camalexin, a phytoalexin essential for A
